crhb (ZFIN:ZDB-GENE-041114-75)
GO-CAM causal activity model. Organism: Danio rerio.

Annotated activities:
- crhb acts causally upstream of or within multicellular organismal response to stress [expression pattern: PMID 25748166]
- crhb acts causally upstream of or within response to immobilization stress [direct assay: PMID 21893154]
- crhb acts causally upstream of or within melanosome localization [mutant phenotype: PMID 21209207]
- crhb acts causally upstream of or within regulation of hematopoietic stem cell differentiation [mutant phenotype: PMID 27424782]